Cellular adaptive responses to heat stress involving energy imbalance, oxidative damage, and autophagy
HSP70-Mediated Autophagy-Apoptosis-Inflammation Network and Neuroprotection Induced by Heat Acclimatization. Yuchen Su, et al. Biology (Basel). 2025 Jul;14(7). PMC12292420, F1

Cellular adaptive responses to heat stress involving energy imbalance, oxidative damage, and autophagy. Heat stress has been demonstrated to trigger cellular adaptive responses through the occurrence of an energy imbalance (AMP/ATP increase, activation of AMPK) and oxidative damage (ROS increase, activation of IKK/NF-κB), activating multiple pathways such as AMPK, NF-κB, and JNK. AMPK, in turn, has been shown to phosphorylate ULK1 and inhibit the TSC2/mTORC1 pathway, thereby promoting autophagy in concert with ATG13. ROS has been shown to regulate inflammatory genes through the degradation of IkBα, which, in turn, releases NF-κB to regulate inflammatory genes. Concurrently, hypoxia mimicry (HIF-1α increase) induces BNIP3, which in turn mediates mitochondrial autophagy (Mitophagy). AMPK: AMP-activated Protein Kinase; NF-κB: Nuclear Factor Kappa-Light-Chain-Enhancer of Activated B Cells; IKK: IκB Kinase; ULK1: Unc-51-Like Autophagy Activating Kinase 1; TSC2: Tuberous Sclerosis Complex 2; mTORC1: Mechanistic Target of Rapamycin Complex 1; ATG13: Autophagy-Related 13; IκBα: Inhibitor of Kappa B Alpha; JNK: c-Jun N-terminal Kinase; c-Jun: v-jun Avian Sarcoma Virus 17 Oncogene Homolog; HRE: Hypoxia Response Element; ↑: Increase

Text mining of the figure suggests these Homo sapiens genes: ULK1, TSC2, ATG13, HIF1A, BNIP3
